Pyrrolidinones
Homo sapiens, Comparative Toxicogenomics Database, MeSH D011760

Effects on cell and tissue processes:
- [epigallocatechin gallate affects regulation of cellular metabolic process] which results in decreased abundance of Pyrrolidinones, in HT29 Cells (PMID 32512070)
